a 2-oxocarboxylate (cpd39845) in ModelSEED biochemistry

formula C2O3R, charge -1; SMILES *C(=O)C(=O)[O-]

Synonyms: 2-oxo monocarboxylate; 2-oxo monocarboxylic acid anions

ChEBI 35179

Formed in:
- H2O + NAD + L-Amino acid <=> NADH + NH3 + H+ + a 2-oxocarboxylate (rxn48615)
- a_quinone + a (2R)-2-hydroxycarboxylate <=> H+ + a quinol + a 2-oxocarboxylate (rxn48674)
- H2O + O2 + L-Amino acid <=> NH3 + H2O2 + a 2-oxocarboxylate (rxn48858)
- O2 + (S)-2-Hydroxyacid <=> H2O2 + H+ + a 2-oxocarboxylate (rxn49095)
- H2O + D-Amino acid + Sulfur-Acceptors <=> NH3 + 2 H+ + Donor-H2 + a 2-oxocarboxylate (rxn49189)
- H2O + NADP + Ketoaldehyde <=> NADPH + 2 H+ + a 2-oxocarboxylate (rxn49190)
- H2O + O2 + D-Amino acid <=> NH3 + H2O2 + a 2-oxocarboxylate (rxn49435)
- H2O + NAD + Ketoaldehyde <=> NADH + 2 H+ + a 2-oxocarboxylate (rxn49470)
- Sulfur-Acceptors + a (2R)-2-hydroxycarboxylate <=> 3 H+ + Donor-H2 + a 2-oxocarboxylate (rxn49562)
- NAD + (S)-2-Hydroxyacid <=> NADH + 2 H+ + a 2-oxocarboxylate (rxn50283)
- NAD + a (2R)-2-hydroxycarboxylate <=> NADH + 2 H+ + a 2-oxocarboxylate (rxn50412)
- NADP + a (2R)-2-hydroxycarboxylate <=> NADPH + 2 H+ + a 2-oxocarboxylate (rxn50422)
- NADP + (S)-2-Hydroxyacid <=> NADPH + 2 H+ + a 2-oxocarboxylate (rxn51599)
- H2O + D-Amino acid + a_quinone <=> NH3 + a quinol + a 2-oxocarboxylate (rxn52196)
- H2O + L-Amino acid + a plastoquinone <=> NH3 + a 2-oxocarboxylate + a plastoquinol (rxn53402)
- O2 + a 2-hydroxy carboxylate <=> H2O2 + H+ + a 2-oxocarboxylate (rxn56429)
Consumed in:
- H+ + a 2-oxocarboxylate <=> CO2 + an_aldehyde (rxn48696)
- Ornithine + a 2-oxocarboxylate <=> L-Glutamate5-semialdehyde + L-Amino acid (rxn48866)
- L-Asparagine + a 2-oxocarboxylate <=> 2-Oxosuccinamate + L-Amino acid (rxn49307)
- L-Alanine + a 2-oxocarboxylate <=> Pyruvate + L-Amino acid (rxn49319)
- L-Methionine + a 2-oxocarboxylate <=> 4-methylthio 2-oxobutyrate + L-Amino acid (rxn50032)
- CoA + a 2-oxocarboxylate + 2 oxidized [2Fe-2S]-[ferredoxin] <=> CO2 + H+ + an acyl-CoA + 2 reduced [2Fe-2S]-[ferredoxin] (rxn51528)